hydroxymethylglutaryl-CoA synthase (HMGS, UniProt P54873)

Organism: Arabidopsis thaliana
EC: 2.3.3.10

Function:
Hydroxymethylglutaryl-CoA synthase is an enzyme found in the cytosol that condenses acetyl-CoA with acetoacetyl-CoA to form 3-hydroxy-3-methylglutaryl-CoA.

Reactions catalysed:
Acetoacetyl-CoA + Acetyl-CoA + Water => Coenzyme A + 3-Hydroxy-3-methylglutaryl-CoA
Acetyl-CoA + Acetoacetyl-CoA + Water => 3-Hydroxy-3-methylglutaryl-CoA + Coenzyme A + Hydrogen Ion